Pathway figure: Emerging Roles of Type-I Interferons in Neuroinflammation, Neurological Diseases, and Long-Haul COVID
Paper: Emerging Roles of Type-I Interferons in Neuroinflammation, Neurological Diseases, and Long-Haul COVID. Ping-Heng Tan, et al. Int J Mol Sci. 2022 Nov;23(22):14394. PMC9696119, F5
Possible Homo sapiens genes, matched automatically to the figure's text: TLR8, ACE2, TLR3, TLR7, TRAF6, TLR4, MYD88, TRAF3, TBK1, MAVS, IRF3, IRF7, IFNAR2, JAK1, STAT1, IRF1, IRF9, IFNAR1, TYK2, STAT2, IFNLR1
Possible Mus musculus genes, matched automatically to the figure's text: Tlr8, Ace2, Tlr3, Tlr7, Traf6, Tlr4, Myd88, Traf3, Tbk1, Mavs, Irf3, Irf7, Ifnar2, Jak1, Stat1, Irf1, Irf9, Ifnar1, Tyk2, Stat2, Ifnlr1

Caption: Innate Recognition and Interferon Signaling by Coronaviruses. Upon binding to angiotensin-converting enzyme 2 (ACE2) and subsequent sensing of coronaviruses by various pathogen recognition receptors, including toll-like receptors (TLRs) (TLR3, TLR4, TLR7, TLR8) and RIG-I-like receptors (RLRs) (RIG-I, MDA5), activation of transcription factors nuclear factor-kB (NF-kB) and interferon regulatory factor 3 and 7 (IRF3, IRF7) stimulates the production of pro-inflammatory cytokines and type I and III interferons (IFNs), respectively. The JAK/STAT signaling pathway is activated by IFNs through autocrine and paracrine secretion to induce the expression of IFN-stimulated genes (ISGs). Type I IFNs and IFN III IFNs are both capable of inducing ISGs, but type I IFN signaling produces a stronger and faster response as well as inducing pro-inflammatory cytokines and chemokines. However, delayed IFN-I responses not only fail to control SARS-CoV-2 virus but can also cause chronic inflammation and tissue damage.
